Relations between molecules in a Homo sapiens pathway from PathBank.
The pairs below are inferred automatically from reactions and complexes. Any citations are for those, not for the pair itself.

1-phosphatidyl-1D-myo-inositol 4,5-bisphosphate affects GNAQ, PLCG1.
ITPR1 controls transport of the chemical calcium(2+) [PMID 1693919, 11413485, 12471263, 15545263, 16920709, 17429043 and 5 more].
Found in complexes with one another: CRK, PTK2, PTK2B, PXN [PMID 11113628, 11278329, 11683411, 16849556, 24639526].
Found in complexes with one another: GNAQ, PLCG1.
Found in complexes with one another: GNB1, GNGT1 [PMID 9739091, 25733868].
Found in complexes with one another: MAPK1, MAPK3 [PMID 17392272, 20501673, 24706358].
Found in complexes with one another: NFKB1, NFKBIA [PMID 9738011, 11973130, 12620219, 12972430, 14743216, 15653317].
BCAR1 interacts with CRK [PMID 8631823, 8943292, 9581808, 9920935, 10085298, 10208419 and 24 more]; PTK2B [PMID 8995252, 9020138, 11036077, 12893833]; PTK2 [PMID 8649427, 8810278, 9148935, 9285683, 10753828, 11514617 and 8 more]; PXN [PMID 8810278, 9759889, 11577104, 34079125, 35831314].
Each of CRK, GNAI1 interacts with PIK3C2G.
CXCL12 interacts with CXCR4 [PMID 10233851, 15183061, 21757744, 25495026].
CXCR4 interacts with GNAI1 [PMID 10506573, 19380869]; GNAQ, GNB1, GNGT1, PLCG1.
Each of GNB1, GNGT1 interacts with HRAS, PIK3C2G.
HRAS interacts with RAF1 [PMID 7523381, 7862125, 7969158, 8332187, 8332195, 8530446 and 49 more].
MAP2K1 interacts with MAPK1 [PMID 8670897, 10409742, 10757792, 11134045, 11226259, 11266467 and 14 more]; MAPK3 [PMID 8226933, 8626767, 9006895, 9733512, 10748187, 11134045 and 4 more]; RAF1 [PMID 1326789, 7527398, 8413257, 8621729, 9311917, 9677429 and 28 more].
PIK3C2G interacts with PTK2, PTK2B, PXN.

Genes (21): BCAR1, CRK, CXCL12, CXCR4, GNAI1, GNAQ, GNB1, GNGT1, HRAS, ITPR1, MAP2K1, MAPK1, MAPK3, NFKB1, NFKBIA, PIK3C2G, PLCG1, PTK2, PTK2B, PXN, RAF1
Small molecules (2): 1-phosphatidyl-1D-myo-inositol 4,5-bisphosphate; calcium(2+)

Pathway: CXCR4 Signaling Pathway